Candidate Homo sapiens genes, from OCR of the figure and alias matching: SHH, SMO, PTCH1

Caption: Potential tumor-restraining cancer-associated fibroblast (CAF) functions. Schematic illustration of the Hedgehog (Hh) signaling pathway (top) and of the genetic and therapeutic approaches that indicated the presence of tumor-restraining functions of pancreatic ductal adenocarcinoma (PDAC) CAFs (bottom). A: genetic deletion of the Hh ligand sonic hedgehog (SHH) in a mouse model of PDAC led to a reduction in survival and tumor differentiation and to an increase in angiogenesis and cachexia, a highly debilitating muscle-wasting condition (). GLI1, GLI family zinc finger 1; PTCH1, protein patched homolog 1. αSMA, α-smooth muscle actin. B: genetic depletion of αSMA+ cells in a mouse model of PDAC led to a reduction in survival and tumor differentiation and to an increase in the infiltration of immunosuppressive CD4+ Foxp3+ regulatory T cells (). C: prolonged pharmacological inhibition of the Smoothened (SMO) receptor in a mouse model of PDAC led to reduced survival and tumor differentiation, and to an increase in angiogenesis and cachexia ().
Paper: Diversity and Biology of Cancer-Associated Fibroblasts. Giulia Biffi, et al. Physiol Rev. 2021 Jan 1;101(1):147-176. PMC7864232, F7
Pathway figure: Diversity and Biology of Cancer-Associated Fibroblasts
